Organism: Mus musculus

Ligands in cell-cell communication lists:
1. Adenine: listed by MEBOCOST; metabolite transporter; PMID 33972798

Receptor: Slc29a3
Protein name: Equilibrative nucleoside transporter 3